Reaction: CDP-1,2-diacyl-sn-glycerol(16:1(9Z)/20:5(5Z,8Z,11Z,14Z,17Z)) (MNXM1092661) + diphosphate (MNXM11) = 1-9-hexadecenoyl-2-5,8,11,14,17-eicosapentaenoyl-sn-glycerol-3-phosphate (MNXM1093541) + CTP (MNXM1103718)
Not balanced or not checked.
Compounds:
- CDP-1,2-diacyl-sn-glycerol(16:1(9Z)/20:5(5Z,8Z,11Z,14Z,17Z)) (MNXM1092661; biggM:cdp12dgr1619Z205n3)
- diphosphate (MNXM11; chebi:33019), HO7P2, charge -3, SMILES [H]OP(=O)([O-])OP(=O)([O-])[O-]
- 1-9-hexadecenoyl-2-5,8,11,14,17-eicosapentaenoyl-sn-glycerol-3-phosphate (MNXM1093541; biggM:pa1619Z205n3)
- CTP (MNXM1103718; chebi:37563), C9H12N3O14P3, charge -4, SMILES NC1=NC(=O)N([C@@H]2O[C@H](COP(=O)([O-])OP(=O)([O-])OP(=O)([O-])[O-])[C@@H](O)[C@H]2O)C=C1

The same reaction in each source database:
- BiGG: Diphosphate + CDP-1,2-diacyl-sn-glycerol(16:1(9Z)/20:5(5Z,8Z,11Z,14Z,17Z)) = CTP C9H12N3O14P3 + H+ + 1-9-hexadecenoyl-2-5,8,11,14,17-eicosapentaenoyl-sn-glycerol-3-phosphate

Names: CDP-diacylglycerol synthase(16:1(9Z)/20:5(5Z,8Z,11Z,14Z,17Z))

Source identifiers: BiGG CDPDAGS_HDE_EPA_c
MetaNetX MNXR155103
